# Transferred to 1.15.1.2
EC 1.18.96.1
Class: Oxidoreductases > Acting on iron-sulfur proteins as donors > With other, known, acceptors (deleted sub-subclass)

Comment:
Transferred entry: superoxide reductase. Now EC 1.15.1.2, superoxide reductase

History:
EC 1.18.96.1 created 2001, deleted 2001
